The pheromone response pathway
CASCADE_SCAN: mining signal transduction network from high-throughput data based on steepest descent method. Kai Wang, et al. BMC Bioinformatics. 2011;12:164-164. PMC3120702, F2

The pheromone response pathway. (A) The pheromone response pathway obtained from KEGG. The darker nodes indicate nodes in the KEGG pheromone response pathway but not detected by CASCADE_SCAN. (B) The CASCADE_SCAN output for the pheromone response pathway (74% recall and 82% precision). The darker nodes indicate detected by CASCADE_SCAN but not in the KEGG pheromone response pathway. (PPI score threshold: 0.800, credible PPI score threshold: 0.980, DFS path length: 2, seed proteins: CDC24, DIG1, FAR1 and STE4).

Candidate Homo sapiens genes, from OCR of the figure and alias matching: STK24, DDIT4, FAR1, SULT1E1, CDC42, SRF
